Pathway: phosphatidylethanolamine biosynthesis
Organism: Rhodopirellula baltica (strain DSM 10527 / NCIMB 13988 / SH1)

Class: Phospholipid metabolism

Sub-pathway: phosphatidylethanolamine from CDP-diacylglycerol
Step 2 of 2: Phosphatidylserine decarboxylase proenzyme, gene psd (RB3822), UniProt Q7UTK9, EC 4.1.1.65
  a 1,2-diacyl-sn-glycero-3-phospho-L-serine + H(+) = a 1,2-diacyl-sn-glycero-3-phosphoethanolamine + CO2 [RHEA:20828]
  Cofactors: pyruvate
  Location: Cell membrane; Peripheral membrane protein
  Function: Catalyzes the formation of phosphatidylethanolamine (PtdEtn) from phosphatidylserine (PtdSer).
  Evidence for the pathway: by sequence model
